# Mn2+-dependent ADP-ribose/CDP-alcohol diphosphatase
EC 3.6.1.53
Class: Hydrolases > Acting on acid anhydrides > In phosphorus-containing anhydrides
Systematic name: CDP-choline phosphohydrolase
Also called: Mn2+-dependent ADP-ribose/CDP-alcohol pyrophosphatase; ADPRibase-Mn

[Reaction]
- (1) CDP-choline + H2O = CMP + phosphocholine
- (2) ADP-D-ribose + H2O = AMP + D-ribose 5-phosphate

[Reactions in KEGG]
- ADP-ribose + H2O <=> AMP + D-Ribose 5-phosphate (R01054)
- CDP-choline + H2O <=> CMP + Choline phosphate (R09538)

[Substrates]
- CDP-choline; H2O; ADP-D-ribose

[Products]
- CMP; phosphocholine; AMP; D-ribose 5-phosphate

[Comment]
- Requires Mn2+. Unlike EC 3.6.1.13, ADP-ribose diphosphatase, it cannot utilize Mg2+. ADP-D-ribose, CDP-choline, CDP-ethanolamine and ADP are substrates for this enzyme but ADP-D-glucose, UDP-D-glucose, CDP-D-glucose, CDP, CMP and AMP are not hydrolysed [2]. The mammalian enzyme hydrolyses cyclic ADP-ribose to 1-(5-phospho-beta-D-ribosyl)-AMP with ~100-fold lower efficiency than ADP-D-ribose [3]. In rat, the enzyme is found predominantly in thymus and spleen.

[Orthologs]
- manganese-dependent ADP-ribose/CDP-alcohol diphosphatase (ADPRM, K01517): human ADPRM; Arabidopsis AT4G24730

[History]
- EC 3.6.1.53 created 2008

[References]
- Canales J et al. Rat liver nucleoside diphosphosugar or diphosphoalcohol pyrophosphatases different from nucleotide pyrophosphatase or phosphodiesterase I: substrate specificities of Mg(2+)-and/or Mn(2+)-dependent hydrolases acting on ADP-ribose. Biochim Biophys Acta 1246:167-77 (1995) PMID:7819284
- Canales J et al. Mn2+-dependent ADP-ribose/CDP-alcohol pyrophosphatase: a novel metallophosphoesterase family preferentially expressed in rodent immune cells. Biochem J 413:103-13 (2008) PMID:18352857
- Canales J et al. Hydrolysis of the phosphoanhydride linkage of cyclic ADP-ribose by the Mn(2+)-dependent ADP-ribose/CDP-alcohol pyrophosphatase. FEBS Lett 583:1593-8 (2009) PMID:19379742
- Rodrigues JR et al. Characterization of Danio rerio Mn2+-dependent ADP-ribose/CDP-alcohol diphosphatase, the structural prototype of the ADPRibase-Mn-like protein family. PLoS One 7:e42249 (2012) PMID:22848751
